EC 1.13.11.57: gallate dioxygenase

Class: Oxidoreductases (EC 1.-.-.-) > Acting on single donors with incorporation of molecular oxygen (oxygenases). The oxygen incorporated need not be derived from O2 (EC 1.13.-.-) > With incorporation of two atoms of oxygen (EC 1.13.11.-)
Reaction catalysed:
- 3,4,5-trihydroxybenzoate + O2 = (1E)-4-oxobut-1-ene-1,2,4-tricarboxylate + 2 H(+)
Rhea reactions: 3,4,5-trihydroxybenzoate + O2 = (1E)-4-oxobut-1-ene-1,2,4-tricarboxylate + 2 H(+) (RHEA:28927)
Comments:
- The enzyme is a ring-cleavage dioxygenase that acts specifically on gallate to produce the keto-tautomer of 4-oxalomesaconate.
Cofactors recorded on its proteins: Fe(2+) (1)

Swiss-Prot proteins (1 in 1 organisms):
- Pseudomonas putida (strain ATCC 47054 / DSM 6125 / CFBP 8728 / NCIMB 11950 / KT2440): galA (Q88JX5)
